Caption: C. lanceolata Unigenes that may be involved in the cellulose biosynthetic pathway. The numbers in brackets following each gene name indicate the number of C. lanceolata Unigenes annotated to that gene.
Paper: De novo characterization of the Chinese fir (Cunninghamia lanceolata) transcriptome and analysis of candidate genes involved in cellulose and lignin biosynthesis. Hua-Hong Huang, et al. BMC Genomics. 2012;13:648-648. PMC3561127, F5
Pathway figure: De novo characterization of the Chinese fir (Cunninghamia lanceolata) transcriptome and analysis of candidate genes involved in cellulose and lignin biosynthesis
